# cyanidin 3-O-glucoside 7-O-glucosyltransferase (acyl-glucose)
KEGG ortholog K17192
Symbol: AA7GT
EC: 2.4.1.300

Reactions catalysed
- 1-O-Vanilloyl-beta-D-glucose + Cyanidin 3-O-glucoside <=> Vanillate + Cyanidin 3,7-di-O-beta-D-glucoside (R10259)
- 1-O-Vanilloyl-beta-D-glucose + Pelargonidin 3-O-glucoside <=> Vanillate + Pelargonidin 3,7-di-O-beta-D-glucoside (R10296)
- 1-O-Vanilloyl-beta-D-glucose + Delphinidin 3-O-glucoside <=> Vanillate + Delphinidin 3,7-di-O-beta-D-glucoside (R10297)

Pathways
- Anthocyanin biosynthesis (map00942)

Functional classification
- KEGG Orthology (KO) > Brite Hierarchies > Protein families: metabolism > Glycosyltransferases
- Enzymes > 2. Transferases > 2.4  Glycosyltransferases > 2.4.1  Hexosyltransferases > 2.4.1.300  cyanidin 3-O-glucoside 7-O-glucosyltransferase (acyl-glucose)
- Glycosyltransferases > Others > Hydrophobic molecule

Cross-references
- CAZy: GH1

References
- Miyahara T et al. Isolation of an acyl-glucose-dependent anthocyanin 7-O-glucosyltransferase from the monocot Agapanthus africanus. J Plant Physiol 169:1321-6 (2012) doi:10.1016/j.jplph.2012.05.004
